Compound: (R)-Coclaurine
KEGG compound C06349
Also called: 6-Methoxy-7-hydroxy-(1R)-[(4-hydroxyphenyl)methyl]-1,2,3,4-tetrahydroisoquinoline; (R)-1,2,3,4-Tetrahydro-1-[(4-hydroxyphenyl)methyl]-6-methoxy-7-isoquinolinol

[Properties]
Formula: C17H19NO3
Exact mass: 285.1365
Mol weight: 285.34

[Cross-references]
CAS: 2196-60-3
PubChem: 8585
KNApSAcK: C00025652 C00027647
NIKKAJI: J36.682J
